MNXR156960: Pb2 exchange

Reaction: Pb(2+) [side 1] = Pb(2+) [side 2]
Mass and charge balanced. Transport between compartments.

The same reaction in each source database:
- BiGG EX_pb2_e (Pb2 exchange): Pb2 [model boundary] = Pb2 [extracellular]
- BiGG PB2tex (Lead Pb2 transport via diffusion extracellular to periplasm): Pb2 [periplasm] = Pb2 [extracellular]
- BiGG PB2tpp (Lead transport diffusion): Pb2 [cytosol] = Pb2 [periplasm]
- VMH PBtex: Lead [extracellular] => Lead [periplasm]
